Left side:
- dIMP [2'-deoxyinosine 5'-phosphate(2−)]: CHEBI:61194; formula C10H11N4O7P, charge -2; SMILES O=c1[nH]cnc2c1ncn2[C@H]1C[C@H](O)[C@@H](COP(=O)([O-])[O-])O1
- chloride: CHEBI:17996; formula Cl, charge -1; SMILES [Cl-]
- 2-oxoglutarate [2-oxoglutarate(2−)]: CHEBI:16810; formula C5H4O5, charge -2; SMILES O=C([O-])CCC(=O)C(=O)[O-]
- O2 [dioxygen]: CHEBI:15379; formula O2, charge 0; SMILES O=O
- H(+) [hydron]: CHEBI:15378; formula H, charge 1; SMILES [H+]
Right side:
- 2'-Cl-dIMP [2'-chloro-deoxyinosine 5'-monophosphate(2−)]: CHEBI:231723; formula C10H10ClN4O7P, charge -2; SMILES O=c1[nH]cnc2c1ncn2[C@@H]1O[C@H](COP(=O)([O-])[O-])[C@@H](O)[C@H]1Cl
- succinate [succinate(2−)]: CHEBI:30031; formula C4H4O4, charge -2; SMILES O=C([O-])CCC(=O)[O-]
- CO2 [carbon dioxide]: CHEBI:16526; formula CO2, charge 0; SMILES O=C=O
- H2O [water]: CHEBI:15377; formula H2O, charge 0; SMILES O
Reaction SMILES (left to right): O=C1NC=NC2=C1N=CN2[C@H]1C[C@H](O)[C@@H](COP(=O)([O-])[O-])O1.[Cl-].O=C([O-])CCC(=O)C(=O)[O-].O=O.[H+]>>O=C1NC=NC2=C1N=CN2[C@@H]1O[C@H](COP(=O)([O-])[O-])[C@@H](O)[C@H]1Cl.O=C([O-])CCC(=O)[O-].O=C=O.[H]O[H]
Status: approved, chemically balanced.

Literature: PMID:38898020

These participants make up RHEA:81839: dIMP + chloride + 2-oxoglutarate + O2 + H(+) = 2'-Cl-dIMP + succinate + CO2 + H2O
